Glycolysis/gluconeogenesis, pentose phosphate pathway, photosynthesis and sucrose and starch metabolism in zygotic embryos of Yucatan green dwarf and Mexican Pacific tall cultivars
Proteomic Profiling of Cocos nucifera L. Zygotic Embryos during Maturation of Dwarf and Tall Cultivars: The Dynamics of Carbohydrate and Fatty Acid Metabolism. María Inés Granados-Alegría, et al. Int J Mol Sci. 2024 Aug;25(15). PMC11312736, F7

Overview of the glycolysis/gluconeogenesis, pentose phosphate pathway, photosynthesis and sucrose and starch metabolism in zygotic embryos of Yucatan green dwarf and Mexican Pacific tall cultivars. Black bars in the graphs indicate MPT embryos while empty bars correspond to YGD embryos at the intermediate and mature stages. Metabolic pathways are outlined in red. The dotted arrows represent several reaction steps that connect pathways, and the continuous arrow represents a direct reaction of the pathway. PGM = putative phosphoglucomutase cytoplasmic 1 (KAG 13348611); PFK = ATP-dependent 6-phosphofructokinase 3 (KAG13353341 for MPT and KAG13466421 for YGD); PGAM = 2,3-bisphosphoglycerate-independent phosphoglycerate mutase (KAG13655941); ENO = enolase (KAG13269591 for MPT and KAG13652571 for YGD); PK = pyruvate kinase (KAG13388651); PDC = pyvuvate decarboxylase 2 (KAG13380341); ALDH = aldehyde dehydrogenase family 2 member B7 mitochondrial (KAG13269771); ADH = alcohol dehydrogenase 3 (KAG13312111); PEPCK = phosphoenolpyruvate carboxykinase (KAG13539151); GAPDH = glyceraldehyde-3-phosphate dehydrogenase (AYJ721721 for MPT and AFI578431 for YGD); TAL_FSA = transaldolase cytosolic; Transket = transketolase cytosolic; TAL_FSA_Chl = transaldolase fructose-6-phosphate aldolase (KAG13316161); Transket_Chl = transketolase chloroplastic (KAG13607561); SUS2 = sucrose synthase 2 (KAG13425801); CBM_20 = starch binding protein (KAG13658621); FBPase = fructose 1,6-bisphosphatase; INV = invertase; HK = hexokinase; G6Pase = glucose 6-phosphatase; SS = starch synthase; GPI = glucose-6-phosphate isomerase (KAG13480901); ALDO = fructose-bisphosphate aldolase 1 (KAG13633721); PEPcase = phosphoenolpyruvate carboxylase

Automatic matches of the figure's words to Homo sapiens gene names (unchecked): GPI, GAPDH, PDC
